Pathway figure: Schematic model depicting how 14-3-3σ performs anoikis resistance effects in HCC
Paper: The 14-3-3σ protein promotes HCC anoikis resistance by inhibiting EGFR degradation and thereby activating the EGFR-dependent ERK1/2 signaling pathway. Jia Song, et al. Theranostics. 2021;11(3):996-1015. PMC7738881, F8
Text mining of the figure suggests these Homo sapiens genes: EGFR, EGF, CASP3
Text mining of the figure suggests these Mus musculus genes: Egfr, Egf, Bc1

Caption: Schematic model depicting how 14-3-3σ performs anoikis resistance effects in HCC. 14-3-3σ stabilizes the EGFR protein and positively regulates EGFR signaling by blocking the c-Cbl-EGFR interaction and subsequent c-Cbl-mediated EGFR ubiquitination.
